Organisms with evidence: Escherichia coli str. K-12 substr. MG1655, Pseudomonas aeruginosa, Streptomyces sp. FR-008, Vibrio cholerae O1, Arabidopsis thaliana, Aggregatibacter actinomycetemcomitans, Aneurinibacillus thermoaerophilus
Source: MetaCyc
The source copy stores no step order; order and directions below are inferred from shared metabolites.

Steps:
1. GDP-α-D-mannose => GDP-4-dehydro-α-D-rhamnose + H2O (EC 4.2.1.47)
   enzyme: GDP-mannose 4,6-dehydratase [Escherichia coli], encoded by gmd (b2053); cofactors: NADP+; activated by Mg2+, Ca2+; inhibited by GDP-L-fucose (competitive), p-chloromercuriphenylsulfonate, GDP-α-D-glucose; located in cytosol
   enzyme: GDP-D-mannose dehydratase, gene not recorded; cofactors: NADP+
   enzyme: GDP-D-mannose 4,6-dehydratase [Pseudomonas aeruginosa], encoded by gmd (PA5453); cofactors: NAD(P)H
   enzyme: GDP-mannose 4,6-dehydratase [Streptomyces sp. FR-008], encoded by fscMIII (Q6W5P5)
   enzyme: GDP-D-mannose 4,6-dehydratase [Vibrio cholerae], encoded by rfbD (VC_0243)
   enzyme: GDP-mannose 4,6-dehydratase [Arabidopsis thaliana], encoded by MUR1 (At3g51160); cofactors: NADPH
   enzyme: GDP-α-D-mannose 4,6-dehydratase [Aggregatibacter actinomycetemcomitans], encoded by gmd (Q9JRN5)
   enzyme: GDP-mannose 4,6-dehydratase [Aneurinibacillus thermoaerophilus], encoded by gmd
2. GDP-4-dehydro-α-D-rhamnose => GDP-3-dehydro-6-deoxy-α-D-mannose
   enzyme: GDP-4-dehydro-6-deoxy-mannose-3,4-isomerase, gene not recorded
3. GDP-3-dehydro-6-deoxy-α-D-mannose + an aminated amino group donor => GDP-mycosamine + a deaminated amino group donor (EC 2.6.1.-)
   enzyme: GDP-3-dehydro-6-deoxymannose aminotransferase [Streptomyces sp. FR-008], encoded by fscMII (Q6W5Q8); cofactors: pyridoxal 5'-phosphate

Genes (5): gmd, fscMIII, rfbD, MUR1, fscMII

Pathway name: GDP-mycosamine biosynthesis

Identifier: PWY-7573
Pathway class: GDP-sugar Biosynthesis
Part of: superpathway of candicidin biosynthesis
Expected taxonomic range: Bacteria
